Reaction: H2O + Ac-LVSAANIDIS <-> Ac-LVSAA + NH2-NIDIS-OH (SABIO-RK)

Plasmodium falciparum: subtilisin (EC 3.4.21.62).
  H2O + Ac-LVSAANIDIS => Ac-LVSAA + NH2-NIDIS-OH; rate law Michaelis-Menten; recombinant; pH 8.2, 37 °C; Km(Ac-LVSAANIDIS) 0.000436 ± 5.4e-05 M, Vmax 5.278e-08 ± 2.222e-09 M s^-1